'de novo' NAD biosynthetic process (Mouse)
Organism: Mus musculus
Type: Gene Ontology causal activity model
Gene products: Haao, Nadsyn1, Nmnat2, Qprt

Activities in causal order:
1. 3-hydroxyanthranilate 3,4-dioxygenase activity, enabled by Haao [mutant phenotype: PMID 28792876]
   dioxygen + 3-hydroxyanthranilic acid => 2-ammonio-3-(3-oxoprop-1-enyl)but-2-enedioate(1-)
   occurs in: cytosol [PMID 1611505, PMID 7514594]
   part of: L-tryptophan catabolic process (primary output 2-ammonio-3-(3-oxoprop-1-enyl)but-2-enedioate(1-)) [PMID 28792876]
   is constitutively upstream of step 2 (Qprt nicotinate-nucleotide diphosphorylase (carboxylating) activity) [mutant phenotype: PMID 28792876]
2. nicotinate-nucleotide diphosphorylase (carboxylating) activity, enabled by Qprt [direct assay, mutant phenotype: PMID 23096007, PMID 25223558]
   hydron + quinolinate(2-) + 5-O-phosphonato-alpha-D-ribofuranosyl diphosphate(5-) => nicotinic acid D-ribonucleotide + carbon dioxide + diphosphate(3-)
   occurs in: cytosol [PMID 23096007]
   part of: 'de novo' NAD+ biosynthetic process from L-aspartate (primary output NAD(1-)) [PMID 30127395, PMID 30478397, PMID 37078472]
3. nicotinate-nucleotide adenylyltransferase activity, enabled by Nmnat2 [direct assay: PMID 25423279]
   nicotinic acid D-ribonucleotide + nicotinic acid D-ribonucleotide + ATP(4-) => deamido-NAD(+) + deamido-NAD(+) + diphosphate(3-)
   occurs in: cytosol [PMID 38282024]
   part of: 'de novo' NAD+ biosynthetic process from L-aspartate (primary output NAD(1-)) [PMID 25423279]
4. NAD+ synthase (glutamine-hydrolyzing) activity, enabled by Nadsyn1 [direct assay: PMID 25423279]
   water + deamido-NAD(+) + ATP(4-) + L-glutamine zwitterion => L-glutamate(1-) + diphosphate(3-) + adenosine 5'-monophosphate(2-) + NAD(1-)
   occurs in: cytosol [PMID 25423279]
   part of: 'de novo' NAD+ biosynthetic process from L-aspartate (primary output NAD(1-)) [PMID 25423279]